Pathway figure: Strategies for modulating the BMP pathway
Paper: A Survey of Strategies to Modulate the Bone Morphogenetic Protein Signaling Pathway: Current and Future Perspectives. Jonathan W. Lowery, et al. Stem Cells Int. 2016;2016:7290686. PMC4940573, F1
Possible Homo sapiens genes, matched automatically to the figure's text: SMURF1, SMAD5, SMAD1

Caption: Potential strategies for modulating the BMP pathway. (1–3) The BMP pathway may be activated by exogenous natural or engineered BMP ligands or by expression of such ligands via gene transfer techniques (1). Ligand-induced BMP pathway activation may be inhibited by extracellular ligand traps, such as naturally-occurring antagonists or neutralizing antibodies, via delivery of recombinant protein or expression via gene transfer techniques (2). Endogenous extracellular BMP antagonists, such as Noggin or Chordin, may be inhibited via neutralizing antibodies or small molecules, resulting in increased BMP signaling (3). (4-5) The endogenous BMP pathway inhibitors FKBP12 and Casein Kinase 2 may be inactivated by delivery of FK506 and CK2.3, respectively, thereby increasing signal transduction (4). Alternatively, BMP receptor-mediated activation of the SMAD effectors may be blocked by kinase inhibitors (5). (6-7) Persistence of BMP signaling may be modulated by regulating the SMURF1-mediated ubiquitination of SMAD effector proteins by disrupting SMURF1 interaction with SMADs by small molecule inhibitors (6) or by increasing SMURF1 protein levels (7). (8-9) BMP pathway component expression may be elevated by increasing transcription or alleviating microRNA-mediated translational silencing (8). Alternatively, BMP pathway component levels may be reduced by reducing transcription and/or translation rates (9).
